# predicted aminoacrylate hydrolase (Protein rutD, rutD, UniProt P75895)

Organism: Escherichia coli K-12
EC: 3.5.1.-

## Reactions catalysed
2-Aminoacrylic acid + Water + Hydrogen Ion => Malonic semialdehyde + Ammonium

## Function
Involved in hydrolase activity, acting on carbon-nitrogen (but not peptide) bonds, in linear amides. Makes part of the rut operon, which is required for the utilization of pyrimidines as sole nitrogen source.